zinc protoporphyrin (part 1 of 2)
Homo sapiens, Comparative Toxicogenomics Database, MeSH C017803

Zinc protoporphyrin results in increased expression of protein:
- BCL2L1, BCL2L11, JUN (PMID 27829220)
- ITGAM (PMID 22118543)

Zinc protoporphyrin results in decreased activity of protein:
- CASP3 (PMID 16051694)
- HMOX1 (PMID 16462769)

Zinc protoporphyrin results in increased cleavage of protein:
- CASP3 (PMID 27815112)

Zinc protoporphyrin results in increased expression of mRNA:
- FOS (PMID 10381381)

Zinc protoporphyrin results in decreased activity of:
- HMOX1 (PMID 23403272)

Interactions in context:
- [zinc protoporphyrin results in decreased activity of HMOX1 protein] inhibits the reaction [neferine inhibits the reaction [AGT protein results in increased phosphorylation of MAPK1 protein]] (PMID 20523338)
- [zinc protoporphyrin results in decreased activity of HMOX1 protein] inhibits the reaction [neferine inhibits the reaction [AGT protein results in increased phosphorylation of MAPK3 protein]] (PMID 20523338)
- ALAD gene SNP affects the abundance of zinc protoporphyrin (PMID 25963508)
- zinc protoporphyrin inhibits the reaction [ALB protein results in increased expression of HMOX1 protein] (PMID 21163135)
- zinc protoporphyrin promotes the reaction [ALB protein results in increased expression of TIMP1 protein] (PMID 21163135)
- [lead acetate co-treated with zinc protoporphyrin] results in increased expression of ALMS1 mRNA (PMID 22839698)
- [lead acetate co-treated with zinc protoporphyrin] results in increased expression of AP2A1 mRNA (PMID 22839698)
- [lead acetate co-treated with zinc protoporphyrin] results in decreased expression of AP3D1 mRNA (PMID 22839698)
- [lead acetate co-treated with zinc protoporphyrin] results in decreased expression of ASF1A mRNA (PMID 22839698)
- zinc protoporphyrin inhibits the reaction [Cisplatin results in increased expression of BAX protein] (PMID 27815112)
- zinc protoporphyrin analog inhibits the reaction [4-(N-methyl-N-nitrosamino)-1-(3-pyridyl)-1-butanone results in increased expression of BIRC3 protein] (PMID 18508827)
- [lead acetate co-treated with zinc protoporphyrin] results in increased expression of CAND1 mRNA (PMID 22839698)
- zinc protoporphyrin inhibits the reaction [Dexmedetomidine inhibits the reaction [Ropivacaine results in increased cleavage of CASP1 protein]] (PMID 36858639)
- zinc protoporphyrin inhibits the reaction [Cisplatin results in increased cleavage of CASP3 protein] (PMID 27815112)
- zinc protoporphyrin inhibits the reaction [Curcumin inhibits the reaction [quinocetone results in increased activity of CASP3 protein]] (PMID 27375190)
- zinc protoporphyrin inhibits the reaction [FASLG protein results in increased activity of CASP3 protein] (PMID 16051694)
- zinc protoporphyrin inhibits the reaction [FASLG protein results in increased cleavage of CASP3 protein] (PMID 16051694)
- zinc protoporphyrin inhibits the reaction [rutecarpine inhibits the reaction [tert-Butylhydroperoxide results in increased activity of CASP3 protein]] (PMID 28025122)
- zinc protoporphyrin promotes the reaction [Arsenic Trioxide results in increased activity of CASP3 protein] (PMID 25003661)
- zinc protoporphyrin promotes the reaction [quinocetone results in increased activity of CASP3 protein] (PMID 27375190)
- zinc protoporphyrin inhibits the reaction [FASLG protein results in increased activity of CASP8 protein] (PMID 16051694)
- zinc protoporphyrin inhibits the reaction [Curcumin inhibits the reaction [quinocetone results in increased activity of CASP9 protein]] (PMID 27375190)
- zinc protoporphyrin promotes the reaction [quinocetone results in increased activity of CASP9 protein] (PMID 27375190)
- [lead acetate co-treated with zinc protoporphyrin] results in decreased expression of CCDC6 mRNA (PMID 22839698)
- [lead acetate co-treated with zinc protoporphyrin] results in increased expression of CDK13 mRNA (PMID 22839698)
- zinc protoporphyrin analog inhibits the reaction [4-(N-methyl-N-nitrosamino)-1-(3-pyridyl)-1-butanone results in increased expression of and affects the localization of CDKN1A protein] (PMID 18508827)
- [lead acetate co-treated with zinc protoporphyrin] results in increased expression of CHD7 mRNA (PMID 22839698)
- [lead acetate co-treated with zinc protoporphyrin] results in increased expression of CMBL mRNA (PMID 22839698)
- zinc protoporphyrin inhibits the reaction [Quercetin inhibits the reaction [Ethanol results in increased expression of and results in increased activity of CYP2E1 protein]] (PMID 19325051)
- zinc protoporphyrin inhibits the reaction [tricarbonyldichlororuthenium (II) dimer inhibits the reaction [Ethanol results in increased activity of CYP2E1 protein]] (PMID 19325051)
- [lead acetate co-treated with zinc protoporphyrin] results in increased expression of DCUN1D1 mRNA (PMID 22839698)
- [lead acetate co-treated with zinc protoporphyrin] results in decreased expression of DHX29 mRNA (PMID 22839698)
- zinc protoporphyrin inhibits the reaction [andrographolide results in increased expression of DUSP10 mRNA] (PMID 29165873)
- zinc protoporphyrin inhibits the reaction [andrographolide results in increased expression of DUSP10 protein] (PMID 29165873)
- [lead acetate co-treated with zinc protoporphyrin] results in increased expression of EML4 mRNA (PMID 22839698)
- zinc protoporphyrin inhibits the reaction [tricarbonyldichlororuthenium (II) dimer inhibits the reaction [F2 protein results in increased expression of PTGS2 protein]] (PMID 26385185)
- zinc protoporphyrin inhibits the reaction [tricarbonyldichlororuthenium (II) dimer inhibits the reaction [F2 protein results in increased secretion of Dinoprostone]] (PMID 26385185)
- [lead acetate co-treated with zinc protoporphyrin] results in increased expression of FAM106A mRNA (PMID 22839698)
- [lead acetate co-treated with zinc protoporphyrin] results in increased expression of FBXW12 mRNA (PMID 22839698)
- [lead acetate co-treated with zinc protoporphyrin] results in increased expression of FGFR1 mRNA (PMID 22839698)
- zinc protoporphyrin inhibits the reaction [Diazoxide inhibits the reaction [Oxygen deficiency results in increased expression of FLT1 protein]] (PMID 25371888)
- [lead acetate co-treated with zinc protoporphyrin] results in decreased expression of FUT4 mRNA (PMID 22839698)
- [lead acetate co-treated with zinc protoporphyrin] results in decreased expression of GPR132 mRNA (PMID 22839698)
- zinc protoporphyrin inhibits the reaction [mono-(2-ethylhexyl)phthalate results in decreased expression of GPX1 protein] (PMID 36696656)
- zinc protoporphyrin inhibits the reaction [mono-(2-ethylhexyl)phthalate results in decreased expression of GPX4 protein] (PMID 36696656)
- zinc protoporphyrin inhibits the reaction [Dexmedetomidine inhibits the reaction [Ropivacaine results in increased cleavage of GSDMD protein]] (PMID 36858639)
- [lead acetate co-treated with zinc protoporphyrin] results in increased expression of HAUS2 mRNA (PMID 22839698)
- HFE gene polymorphism affects the abundance of zinc protoporphyrin (PMID 25963508)
- zinc protoporphyrin inhibits the reaction [HIF1A protein results in increased activity of SOD2 protein] (PMID 17066447)
- zinc protoporphyrin analog inhibits the reaction [4-(N-methyl-N-nitrosamino)-1-(3-pyridyl)-1-butanone results in increased expression of HMOX1 protein] (PMID 18508827)
- zinc protoporphyrin inhibits the reaction [[15-deoxy-delta(12,14)-prostaglandin J2 results in increased expression of and results in increased activity of HMOX1 protein] which results in increased abundance of Iron] (PMID 19136476)
- zinc protoporphyrin inhibits the reaction [Cilostazol results in increased expression of HMOX1 mRNA] (PMID 20131233, 21660147)
- zinc protoporphyrin inhibits the reaction [Cilostazol results in increased expression of HMOX1 protein] (PMID 20131233, 21660147)
- zinc protoporphyrin inhibits the reaction [cobaltiprotoporphyrin results in increased activity of HMOX1 protein] (PMID 19608869)
- zinc protoporphyrin inhibits the reaction [cobaltiprotoporphyrin results in increased expression of HMOX1 mRNA] (PMID 20131233)
- zinc protoporphyrin inhibits the reaction [cobaltiprotoporphyrin results in increased expression of HMOX1 protein] (PMID 20131233)
- zinc protoporphyrin inhibits the reaction [[cobaltiprotoporphyrin results in increased expression of HMOX1 protein] inhibits the reaction [Ethanol results in decreased abundance of Glutathione]] (PMID 15602829)
- zinc protoporphyrin inhibits the reaction [[cobaltiprotoporphyrin results in increased expression of HMOX1 protein] inhibits the reaction [Ethanol results in increased abundance of Malondialdehyde]] (PMID 15602829)
- zinc protoporphyrin inhibits the reaction [[cobaltiprotoporphyrin results in increased expression of HMOX1 protein] which results in decreased susceptibility to Ethanol] (PMID 15602829)
- zinc protoporphyrin inhibits the reaction [Dexmedetomidine promotes the reaction [Ropivacaine results in increased expression of HMOX1 protein]] (PMID 36858639)
- zinc protoporphyrin inhibits the reaction [HMOX1 protein inhibits the reaction [TNF protein results in increased abundance of Reactive Oxygen Species]] (PMID 19608869)
- zinc protoporphyrin inhibits the reaction [HMOX1 protein inhibits the reaction [TNF protein results in increased expression of ICAM1 protein]] (PMID 19608869)
- zinc protoporphyrin inhibits the reaction [HMOX1 protein inhibits the reaction [TNF protein results in increased expression of IL6 protein]] (PMID 19608869)
- zinc protoporphyrin inhibits the reaction [HMOX1 protein inhibits the reaction [TNF protein results in increased expression of VCAM1 protein]] (PMID 19608869)
- zinc protoporphyrin inhibits the reaction [mono-(2-ethylhexyl)phthalate results in increased expression of HMOX1 protein] (PMID 36696656)
- zinc protoporphyrin promotes the reaction [Arsenic Trioxide results in increased expression of HMOX1 protein] (PMID 27829220)
- [zinc protoporphyrin results in decreased activity of HMOX1 protein] inhibits the reaction [cobaltiprotoporphyrin results in increased expression of TP53 protein] (PMID 18042465)
- [zinc protoporphyrin results in decreased activity of HMOX1 protein] which results in increased susceptibility to 2-butenal (PMID 21238556)
- [zinc protoporphyrin results in decreased activity of HMOX1 protein] which results in increased susceptibility to Arsenic Trioxide (PMID 21315065)
- [zinc protoporphyrin results in decreased activity of HMOX1] which results in decreased susceptibility to peoniflorin (PMID 23403272)
- zinc protoporphyrin results in decreased expression of and results in decreased activity of HMOX1 protein (PMID 22118543)
- zinc protoporphyrin results in increased expression of and results in decreased activity of HMOX1 protein (PMID 18042465)
- [lead acetate co-treated with zinc protoporphyrin] results in decreased expression of HP1BP3 mRNA (PMID 22839698)
- zinc protoporphyrin inhibits the reaction [cobaltiprotoporphyrin inhibits the reaction [TNF protein results in increased expression of ICAM1 mRNA]] (PMID 19608869)
- zinc protoporphyrin inhibits the reaction [cobaltiprotoporphyrin inhibits the reaction [TNF protein results in increased expression of ICAM1 protein]] (PMID 19608869)
- zinc protoporphyrin inhibits the reaction [Dexmedetomidine inhibits the reaction [Ropivacaine results in increased expression of IL18 protein]] (PMID 36858639)
- zinc protoporphyrin inhibits the reaction [Hemin results in decreased susceptibility to IL18 protein] (PMID 18215737)
- zinc protoporphyrin inhibits the reaction [Cilostazol inhibits the reaction [Lipopolysaccharides results in increased expression of IL1B protein]] (PMID 20131233)
- zinc protoporphyrin inhibits the reaction [cobaltiprotoporphyrin inhibits the reaction [Lipopolysaccharides results in increased expression of IL1B protein]] (PMID 20131233)
- zinc protoporphyrin inhibits the reaction [Dexmedetomidine inhibits the reaction [Ropivacaine results in increased expression of IL1B protein]] (PMID 36858639)
- zinc protoporphyrin inhibits the reaction [Cilostazol inhibits the reaction [Lipopolysaccharides results in increased expression of IL6 protein]] (PMID 20131233)
- zinc protoporphyrin inhibits the reaction [cobaltiprotoporphyrin inhibits the reaction [Lipopolysaccharides results in increased expression of IL6 protein]] (PMID 20131233)
- zinc protoporphyrin inhibits the reaction [cobaltiprotoporphyrin inhibits the reaction [TNF protein results in increased expression of IL6 protein]] (PMID 19608869)
- zinc protoporphyrin promotes the reaction [Arsenic Trioxide results in increased expression of JUN protein] (PMID 27829220)
- [lead acetate co-treated with zinc protoporphyrin] results in decreased expression of KCNAB1 mRNA (PMID 22839698)
- [lead acetate co-treated with zinc protoporphyrin] results in decreased expression of KCTD20 mRNA (PMID 22839698)
- [lead acetate co-treated with zinc protoporphyrin] results in increased expression of KIDINS220 mRNA (PMID 22839698)
- [lead acetate co-treated with zinc protoporphyrin] results in decreased expression of KITLG mRNA (PMID 22839698)
- [lead acetate co-treated with zinc protoporphyrin] results in decreased expression of KRAS mRNA (PMID 22839698)
- [lead acetate co-treated with zinc protoporphyrin] results in decreased expression of LARP1B mRNA (PMID 22839698)
- zinc protoporphyrin inhibits the reaction [Dexmedetomidine inhibits the reaction [Ropivacaine results in increased expression of LDHA protein]] (PMID 36858639)
- [lead acetate co-treated with zinc protoporphyrin] results in increased expression of LINC00537 mRNA (PMID 22839698)
- [lead acetate co-treated with zinc protoporphyrin] results in decreased expression of LNX1 mRNA (PMID 22839698)
- [lead acetate co-treated with zinc protoporphyrin] results in decreased expression of LYRM7 mRNA (PMID 22839698)
- [lead acetate co-treated with zinc protoporphyrin] results in increased expression of MACF1 mRNA (PMID 22839698)
- [lead acetate co-treated with zinc protoporphyrin] results in increased expression of MARK2 mRNA (PMID 22839698)
- [lead acetate co-treated with zinc protoporphyrin] results in increased expression of MLLT3 mRNA (PMID 22839698)
- zinc protoporphyrin promotes the reaction [Arsenic Trioxide results in increased expression of MMP9 protein] (PMID 27829220)
- [lead acetate co-treated with zinc protoporphyrin] results in increased expression of MZT2B mRNA (PMID 22839698)
- zinc protoporphyrin inhibits the reaction [cobaltiprotoporphyrin inhibits the reaction [TNF protein promotes the reaction [SRC protein binds to NCF1 protein]]] (PMID 19608869)
- zinc protoporphyrin inhibits the reaction [Cilostazol results in increased expression of NFKBIA protein] (PMID 20131233)
- zinc protoporphyrin inhibits the reaction [cobaltiprotoporphyrin results in increased expression of NFKBIA protein] (PMID 20131233)
- [lead acetate co-treated with zinc protoporphyrin] results in increased expression of PDE4DIP mRNA (PMID 22839698)
- [lead acetate co-treated with zinc protoporphyrin] results in increased expression of PGF mRNA (PMID 22839698)
- [lead acetate co-treated with zinc protoporphyrin] results in decreased expression of POLR3K mRNA (PMID 22839698)
- zinc protoporphyrin inhibits the reaction [Cilostazol results in increased activity of PPARG protein] (PMID 21660147)
- zinc protoporphyrin inhibits the reaction [Rosiglitazone results in increased activity of PPARG protein] (PMID 21660147)
- [lead acetate co-treated with zinc protoporphyrin] results in decreased expression of PPIL1 mRNA (PMID 22839698)
- [lead acetate co-treated with zinc protoporphyrin] results in increased expression of PRDX2 mRNA (PMID 22839698)
- [lead acetate co-treated with zinc protoporphyrin] results in increased expression of PRR11 mRNA (PMID 22839698)
- zinc protoporphyrin promotes the reaction [Arsenic Trioxide results in increased expression of PTGS2] (PMID 23649692)
- [lead acetate co-treated with zinc protoporphyrin] results in decreased expression of PTPN12 mRNA (PMID 22839698)
- [lead acetate co-treated with zinc protoporphyrin] results in increased expression of PTPRO mRNA (PMID 22839698)
- [lead acetate co-treated with zinc protoporphyrin] results in decreased expression of RAP2C mRNA (PMID 22839698)
- zinc protoporphyrin inhibits the reaction [Cilostazol inhibits the reaction [Lipopolysaccharides results in increased expression of RELA protein]] (PMID 20131233)
- zinc protoporphyrin inhibits the reaction [cobaltiprotoporphyrin inhibits the reaction [Lipopolysaccharides results in increased expression of RELA protein]] (PMID 20131233)
